Pathway figure: Sulfated and Glucuronidated Conjugates of 3-(4-Hydroxy-3-methoxyphenyl) Propionic Acid Can Promote NO Production by Elevated Ca2+ Release from the Endoplasmic Reticulum in HUVECs
Paper: Sulfated and Glucuronidated
Conjugates of 3-(4-Hydroxy-3-methoxyphenyl)
Propionic Acid Can Promote NO Production by Elevated Ca2+ Release from the Endoplasmic Reticulum in HUVECs. Tint Ni
Ni Tun, et al. ACS Omega. 2025 Jan 28;10(3). PMC11780417, F7
Text mining of the figure suggests these Homo sapiens genes: SLCO1A2, SLC16A1, MCAT, MCPH1, SLC2A1, AKT1, AKT2, AKT3, CAMK2G, NOS3, ENO4

Caption: Schematic representation of HMPA-stimulated signaling pathway in HUVECs
